A KEGG ortholog group

## Functional classification
KEGG Orthology (KO) > Brite Hierarchies > Protein families: signaling and cellular processes > Cilium and associated proteins
Cilium and associated proteins > Primary cilia and associated proteins > Intraflagellar transport (IFT) complex B2

The ortholog described above: clusterin-associated protein 1
KEGG ortholog K19684
Symbol: CLUAP1, DYF3

## Genes in model organisms
Homo sapiens (human): IFT38
Mus musculus (house mouse): Ift38
Drosophila melanogaster (fruit fly): Cluap1
Caenorhabditis elegans (nematode): dyf-3
Rattus norvegicus (rat): Ift38
Danio rerio (zebrafish): ift38

## References
Pasek RC et al. Mammalian Clusterin associated protein 1 is an evolutionarily conserved protein required for ciliogenesis. Cilia 1:20 (2012) doi:10.1186/2046-2530-1-20
